ZFPM1 (zinc finger protein, multitype 1)
Signalling relations curated in SPIKE. Organism: Homo sapiens.

Upstream: ATM regulates (effect not stated) ZFPM1 by phosphorylation [Matsuoka 2007, PMID 17525332]